Treatment strategies for inactivating EBV infection or EBV-associated oncogenic pathways
Epstein–Barr virus-positive T/NK-cell lymphoproliferative disorders. Qingqing Cai, et al. Exp Mol Med. 2015 Jan;47(1):e133. PMC4314580, F4

Treatment strategies for inactivating EBV infection or EBV-associated oncogenic pathways. (1) Conventional chemotherapeutic agents or radiation target DNA. (2) Different strategies to disrupt microRNAs can be offered. (3) EBV-specific cytotoxic T cells are used as an immunoregulatory therapeutic approach. (4) Agents can target the lytic cycle of EBV. Agents targeting the (5) NF-kB pathway, (6), PI3K/Akt pathway, (7) PKC pathway, (8) MAPK pathway, (9) Lyn or (10) Sky can be tried. The monoclonal antibody SGNE-35 targets (11) CD30.

Candidate Homo sapiens genes, from OCR of the figure and alias matching: LYN, SYK, BCR, MDM2
